Key metabolic pathways for the biosynthesis of NEAAs, the enzymes in each pathway, and the main functions of each AA [54,173]
Dietary Manipulation of Amino Acids for Cancer Therapy. Julio José Jiménez-Alonso, et al. Nutrients. 2023 Jul;15(13). PMC10346484, F2

Schematic representation of key metabolic pathways for the biosynthesis of NEAAs, the enzymes in each pathway, and the main functions of each AA [54,173]. NEAAs are represented in blue and EAAs in red. Leucine (Leu), isoleucine (Ile), histidine (His), valine (Val), phenylalanine (Phe), threonine (Thr), methionine (Met), lysine (Lys), tryptophan (Trp), glutamine (Gln), alanine (Ala), aspartate (Asp), asparagine (Asn), arginine (Arg), tyrosine (Tyr), glutamate (Glu), cysteine (Cys), glycine (Gly), proline (Pro), and serine (Ser). 3-phospho-D-glycerate (3-PG), S-adenosylmethionine (SAM), homocysteine (HCys), glutathione (GSH), α-ketoglutarate (α-KGlu), tricarboxylic acid cycle (TCA), oxaloacetate (OAA), reactive oxygen species (ROS). D-3-phosphoglycerate dehydrogenase (PHGDH), phosphoserine aminotransferase-1 (PSAT1), vacuolar protein sorting-associated protein-29 (VPS29), phosphoserine phosphatase (PSPH), serine hydroxymethyltransferase-1 (SHMT1), serine hydroxymethyltransferase-2 (SHMT2), S-adenosylmethionine synthase isoform type-1 (MAT1A), S-adenosylmethionine synthetase isoform type-2 (MAT2A), methionine adenosyltransferase 2 subunit beta (MAT2B), adenosylhomocysteinase (AHCY), cystathionine β-synthase (CBS), cystathionine γ-lyase (CTH), methionine synthase (MTR), betaine-homocysteine methyltransferase (BHMT), betaine-homocysteine methyltransferase-2 (BHMT2), S-adenosylmethionine decarboxylase (AMD1), spermidine synthase (SRM), 5′-methylthioadenosine phosphorylase (MTAP), methylthioribose-1-phosphate isomerase (MRI1), methylthioribulose 1-phosphate dehydratase (APIP), enolase-phosphatase (ENOPH1), 1,2-dihydroxy-3-keto-5-methylthiopentene dioxygenase (ADI1), 2-oxo-4-methylthiobutanoate aminotransferase (KYAT1), phenylalanine hydroxylase (PAH), alanine aminotransferase-1 (GPT), alanine aminotransferase-2 (GPT2), glutaminase-1 (GLS1), glutaminase-2 (GLS2), glutamine synthetase (GLUL), glutamate dehydrogenase-1 (GLUD1), glutamate dehydrogenase-2 (GLUD2), aspartate aminotransferase-1 (GOT1), aspartate aminotransferase-2 (GOT2), asparagine synthetase (ASNS), asparaginase (ASRGL1), aspartylglucosaminidase (AGA), argininosuccinate synthase (ASS1), argininosuccinate lyase (ASL), ornithine aminotransferase (OAT), pyrroline-5-carboxylate reductase-1 (PYCR1), pyrroline-5-carboxylate reductase-2 (PYCR2), and δ-1-pyrroline-5-carboxylate synthase (ALDH18A1). Enzymes that participate in consecutive steps in a metabolic pathway are separated by “-” and enzymes that catalyze the same step in a metabolic pathway are separated by “/”

Automatic matches of the figure's words to Homo sapiens gene names (unchecked): PSPH, VPS29, SHMT2, SHMT1, MAT2B, MAT2A, AHCY, BHMT, BHMT2, MTR, ADI1, PAH, GPT, GPT2, GLS2, GLUL, GOT1, GOT2, GLUD1, GLUD2, ASNS, ASRGL1, AGA, PYCR2, OAT, MTOR
